RHEA:56652: 3-dehydro-bile acid Delta(4,6)-reductase

Enzyme classification: EC 1.3.1.114, 3-dehydro-bile acid Delta(4,6)-reductase
Equation: 12alpha-hydroxy-3-oxocholan-24-oyl-CoA + NAD(+) = 12alpha-hydroxy-3-oxochol-4-en-24-oyl-CoA + NADH + H(+)
Left side:
- 12alpha-hydroxy-3-oxocholan-24-oyl-CoA [3-oxodeoxycholoyl-CoA(4−)]: CHEBI:136701; formula C45H68N7O19P3S, charge -4; SMILES C[C@H](CCC(=O)SCCNC(=O)CCNC(=O)[C@H](O)C(C)(C)COP(=O)([O-])OP(=O)([O-])OC[C@H]1O[C@@H](n2cnc3c(N)ncnc32)[C@H](O)[C@@H]1OP(=O)([O-])[O-])[C@H]1CC[C@H]2[C@@H]3CC[C@@H]4CC(=O)CC[C@]4(C)[C@H]3C[C@H](O)[C@]12C
- NAD(+) [NAD(1−)]: CHEBI:57540; formula C21H26N7O14P2, charge -1; SMILES NC(=O)c1ccc[n+]([C@@H]2O[C@H](COP(=O)([O-])OP(=O)([O-])OC[C@H]3O[C@@H](n4cnc5c(N)ncnc54)[C@H](O)[C@@H]3O)[C@@H](O)[C@H]2O)c1
Right side:
- 12alpha-hydroxy-3-oxochol-4-en-24-oyl-CoA [12α-hydroxy-3-oxochol-4-en-24-oyl-CoA(4−)]: CHEBI:140635; formula C45H66N7O19P3S, charge -4; SMILES C[C@H](CCC(=O)SCCNC(=O)CCNC(=O)[C@H](O)C(C)(C)COP(=O)([O-])OP(=O)([O-])OC[C@H]1O[C@@H](n2cnc3c(N)ncnc32)[C@H](O)[C@@H]1OP(=O)([O-])[O-])[C@H]1CC[C@H]2[C@@H]3CCC4=CC(=O)CC[C@]4(C)[C@H]3C[C@H](O)[C@]12C
- NADH [NADH(2−)]: CHEBI:57945; formula C21H27N7O14P2, charge -2; SMILES NC(=O)C1=CN([C@@H]2O[C@H](COP(=O)([O-])OP(=O)([O-])OC[C@H]3O[C@@H](n4cnc5c(N)ncnc54)[C@H](O)[C@@H]3O)[C@@H](O)[C@H]2O)C=CC1
- H(+) [hydron]: CHEBI:15378; formula H, charge 1; SMILES [H+]
Reaction SMILES (left to right): [H][C@]12CC[C@]3([H])[C@]([H])(C[C@H](O)[C@@]4(C)[C@@]3([H])CC[C@]4([H])[C@]([H])(C)CCC(=O)SCCNC(=O)CCNC(=O)[C@H](O)C(C)(C)COP(=O)([O-])OP(=O)([O-])OC[C@H]3O[C@@H](N4C=NC5=C4N=CN=C5N)[C@H](O)[C@@H]3OP(=O)([O-])[O-])[C@@]1(C)CCC(=O)C2.NC(=O)C1=CC=C[N+]([C@@H]2O[C@H](COP(=O)([O-])OP(=O)([O-])OC[C@H]3O[C@@H](N4C=NC5=C4N=CN=C5N)[C@H](O)[C@@H]3O)[C@@H](O)[C@H]2O)=C1>>[H][C@@]12CCC3=CC(=O)CC[C@]3(C)[C@@]1([H])C[C@H](O)[C@@]1(C)[C@@]2([H])CC[C@]1([H])[C@]([H])(C)CCC(=O)SCCNC(=O)CCNC(=O)[C@H](O)C(C)(C)COP(=O)([O-])OP(=O)([O-])OC[C@H]1O[C@@H](N2C=NC3=C2N=CN=C3N)[C@H](O)[C@@H]1OP(=O)([O-])[O-].NC(=O)C1=CN([C@@H]2O[C@H](COP(=O)([O-])OP(=O)([O-])OC[C@H]3O[C@@H](N4C=NC5=C4N=CN=C5N)[C@H](O)[C@@H]3O)[C@@H](O)[C@H]2O)C=CC1.[H+]
Status: approved, chemically balanced.
Cross-references: MetaCyc BADEL4OXRED-RXN; KEGG R12107

Enzymes curated in Swiss-Prot (1 proteins, 1 organisms):
- Clostridium scindens (strain ATCC 35704 / DSM 5676 / VPI 13733 / 19): baiN, 3-dehydro-bile acid delta(4,6)-reductase (B0NAQ4; experimental; PMID:29217478)

Literature: PMID:29217478
